(Z,E)-alpha-farnesene synthase (3-hydroxy-3-methylglutaryl-CoA transporter, ?, UniProt Z0Z000)

Organism: not recorded

Function:
3-hydroxy-3-methylglutaryl-CoA transporter is a predicted transporter localized to the mitochondria inner membrane that is theorized to import 3-hydroxy-3-methylglutaryl-CoA into the mitochondrial matrix from the cytosol.

Reactions catalysed:
Farnesyl pyrophosphate => (Z,E)-α-farnesene + Pyrophosphate